# probable binding protein component of ABC dipeptide transporter (PA5317)

Organism: Pseudomonas aeruginosa PAO1
Location: Periplasmic
General function: transport, dipeptide transport
Specific function: transporter activity, dipeptide transporter activity, peptide binding

## Gene Ontology
Function: transporter activity; dipeptide transporter activity; peptide binding
Process: transport; dipeptide transport